Curated chemical-gene interactions, Comparative Toxicogenomics Database
Organism: organism not stated

Effects on cell and tissue processes:
- the compound results in decreased microtubule polymerization (PMID 11077052)

Compound: 3-bromoacetylamino benzoic acid ethyl ester (MeSH C416782)
